Curated chemical-gene interactions, Comparative Toxicogenomics Database
Organism: Bos taurus

The compound results in increased cleavage of protein:
- PARP1 (PMID 15778700)

Interactions in context:
- the compound inhibits the reaction [Glucose results in decreased activity of and results in increased ADP-ribosylation of GAPDH protein] (PMID 14523042)

Effects on cell and tissue processes:
- the compound inhibits the reaction [Glucose results in increased protein kinase C activity], in Aorta, Endothelial Cells, Intracellular Space, Membranes (PMID 14523042)
- the compound inhibits the reaction [Glucose results in increased UDP-N-acetylglucosamine biosynthetic process], in Aorta, Endothelial Cells (PMID 14523042)

Compound: N-(oxo-5,6-dihydrophenanthridin-2-yl)-N,N-dimethylacetamide hydrochloride (MeSH C434926)
